Neuropathy optic glaucomatosa induced by systemic hypertension through activation endothelin-1 signaling pathway in central retinal artery in rats
Neuropathy optic glaucomatosa induced by systemic hypertension through activation endothelin-1 signaling pathway in central retinal artery in rats. Seskoati Prayitnaningsih, et al. Int J Ophthalmol. 2016;9(11):1568-1577. PMC5145083, F9

This figure shows Ang-I, Ang-II, and Ang (1-7) production and their preferred receptor subtype Mas-1 and AT-1 receptors mediate signaling for activation of MLCK that responsible for raising IOP. Ang: Angiotensin; ATR1: Angiotensin receptor 1; IOP: Intraocular pressure; RAS: Renin-angitensin.

Possible Homo sapiens genes, matched automatically to the figure's text: ACE2, ACE, MAS1
